NCW2 (SGD:S000004184)
Organism: Saccharomyces cerevisiae S288C
Type: Gene Ontology causal activity model

Annotated activities:
- NCW2 acts in fungal-type cell wall organization [mutant phenotype: PMID 27246500]
- NCW2 has structural constituent of cell wall [direct assay: PMID 11016834]
Other statements:
- NCW2 (located in cellular bud neck) [high throughput direct assay: PMID 26928762]
- NCW2 (located in fungal-type cell wall) [direct assay: PMID 10383953]
- NCW2 (located in fungal-type vacuole) [high throughput direct assay: PMID 26928762]
- NCW2 (located in plasma membrane) [direct assay: PMID 11016834]